decreased, Intellectual Quotient
Key event 2121, AOP-Wiki

Level of organisation: Population
Upstream events: Impairment, Learning and memory; Decreased DNA methylation of FAM50B/PTCHD3; Increase, CNS Neural cell death
Downstream events: increased, socio-economic burden
Taxa (evidence): humans (high)
Life stages: Juvenile (high), 3 to < 6 years (high), 6 to < 11 years (high), During brain development (high)
Sex: Mixed (high)

Part of:
- Co-activation of IP3R and RyR leads to reduced IQ and increased socio-economic burden through non-cholinergic mechanisms (AOP 490, as adverse outcome)
- Decreased DNA methylation of FAM50B/PTCHD3 leading to IQ loss of children via PI3K-Akt pathway (AOP 569, as adverse outcome)

How it works:
Intelligence Quotient (IQ) is a standardized measure of cognitive abilities, encompassing reasoning, problem-solving, and learning capacity.
A decrease in IQ reflects impairments in these domains and may indicate underlying neurodevelopmental disruptions. A decline in IQ refers to a statistically significant reduction in measured 'intelligence', as assessed by standardized IQ tests.

How it is measured or detected:
- WISC (Wechsler Intelligence Scale for Children)

References:
Bouchard, M. F., Chevrier, J., Harley, K. G., Kogut, K., Vedar, M., Calderon, N., Trujillo, C., Johnson, C., Bradman, A., Barr, D. B., & Eskenazi, B. (2011). Prenatal exposure to organophosphate pesticides and IQ in 7-year-old children. Environmental health perspectives, 119(8), 1189–1195. https://doi.org/10.1289/ehp.1003185
Valuing the avoidance of IQ losses in children, 2023. OECD